2-deoxy-D-ribose 1-phosphate degradation in Pasteurella multocida (strain Pm70)

Class: Carbohydrate degradation

Sub-pathway: D-glyceraldehyde 3-phosphate and acetaldehyde from 2-deoxy-alpha-D-ribose 1-phosphate
Step 2 of 2: Deoxyribose-phosphate aldolase, gene deoC (PM1343), UniProt P57937, EC 4.1.2.4
  2-deoxy-D-ribose 5-phosphate = D-glyceraldehyde 3-phosphate + acetaldehyde [RHEA:12821]
  Location: Cytoplasm
  Evidence for the pathway: by sequence model
